Drug: Ripasudil hydrochloride hydrate (JAN)
KEGG drug D10463
Also called: Glanatec (TN)

## Properties
- Formula: C15H18FN3O2S. HCl. 2H2O
- Exact mass: 395.1082
- Mol weight: 395.8772

## Efficacy
- Antiglaucoma, Rho-associated kinase inhibitor

## Targets
- ROCK

## Pathways of the targets
- Vascular smooth muscle contraction (hsa04270)
- Leukocyte transendothelial migration (hsa04670)
- Regulation of actin cytoskeleton (hsa04810)

## Class
- Ophthalmic agent
- DG03201  Intraocular pressure lowering agent

## Classification
- Anatomical Therapeutic Chemical (ATC) classification > S SENSORY ORGANS > S01 OPHTHALMOLOGICALS > S01E ANTIGLAUCOMA PREPARATIONS AND MIOTICS > S01EX Other antiglaucoma preparations > S01EX07 Ripasudil
- Therapeutic category of drugs in Japan > 1  Agents affecting nervous system and sensory organs > 13  Agents affecting sensory organs > 131  Ophthalmic agents > 1319  Others
- Drug groups > Ophthalmic agent > DG03201  Intraocular pressure lowering agent
- Drug classes > Ophthalmic agent > DG03201  Intraocular pressure lowering agent
- Target-based classification of drugs > Protein kinases > Serine/threonine kinases > AGC group > ROCK
- New drug approvals in Japan [br08318.html] > Drugs with new active ingredients

## Comment
- Therapeutic category: 1319
- ATC code: S01EX07
- Product: D10463<JP>
- Product (mixture): D12437<JP>

## Cross-references
- PubChem: 172232556
